Reaction: alpha,alpha-trehalose (MNXM1364185) + phosphate (MNXM9) = alpha,alpha-trehalose 6-phosphate (MNXM448) + H2O (WATER)
Mass and charge balanced.
Compounds:
- alpha,alpha-trehalose (MNXM1364185; chebi:16551), C12H22O11, charge 0, SMILES OC[C@H]1O[C@H](O[C@H]2O[C@H](CO)[C@@H](O)[C@H](O)[C@H]2O)[C@H](O)[C@@H](O)[C@@H]1O
- phosphate (MNXM9; chebi:43474), HO4P, charge -2, SMILES [H]OP(=O)([O-])[O-]
- alpha,alpha-trehalose 6-phosphate (MNXM448; chebi:58429), C12H21O14P, charge -2, SMILES O=P([O-])([O-])OC[C@H]1O[C@H](O[C@H]2O[C@H](CO)[C@@H](O)[C@H](O)[C@H]2O)[C@H](O)[C@@H](O)[C@@H]1O
- H2O (WATER; mnx:WATER), H2O, charge 0, SMILES [H]O[H]

The same reaction in each source database:
- BiGG: Phosphate + Trehalose = H2O H2O + Alpha,alpha'-Trehalose 6-phosphate
- KEGG: alpha,alpha'-Trehalose 6-phosphate + H2O <=> alpha,alpha-Trehalose + Orthophosphate
- KEGG: Trehalose 6-phosphate + H2O <=> Trehalose + Orthophosphate
- MetaCyc: alpha,alpha-trehalose 6-phosphate + H2O => alpha,alpha-trehalose + phosphate
- Rhea: alpha,alpha-trehalose 6-phosphate + H2O = alpha,alpha-trehalose + phosphate
- SABIO-RK: H2O + Trehalose 6-phosphate = Phosphate + alpha,alpha-Trehalose
- ModelSEED: H2O + Trehalose 6-phosphate = Phosphate + TRHL
- VMH: Water + alpha,alpha-Trehalose 6-phosphate => hydrogenphosphate + Trehalose

Names: Trehalose-phosphatase; trehalose-6-phosphate phosphohydrolase; Trehalose-6-phosphate phosphohydrolase; R02778; Trehalose 6-phosphate phosphatase; alpha,alpha-trehalose-6-phosphate phosphohydrolase; trehalose 6-phosphatase; trehalose 6-phosphate phosphatase; trehalose-phosphatase; TREHALOSEPHOSPHA-RXN.m; TREHALOSEPHOSPHA-RXN; reac_1362; TREHALOSEPHOSPHA-RXN.e
EC numbers: 3.1.3.12 (trehalose-phosphatase)
Source identifiers: BiGG TRE6PP, KEGG R02778, KEGG R06228, MetaCyc TREHALOSEPHOSPHA-RXN, Rhea 23420, SABIO-RK 2655, ModelSEED rxn02004, ModelSEED rxn29924, ModelSEED rxn31095, ModelSEED rxn38812, VMH TRE6PP
MetaNetX MNXR146581
